Type: protein
Organism: Homo sapiens

Curated causal relations that act on it:
- [this protein] ([this protein]) up-regulates the activity of [this protein] by binding.
  Evidence (PMID 16407075; in vitro): Our studies also reveal that the [this protein] forkhead domain can form a domain-swapped dimer. The most surprising finding from these studies is that the [this protein] forkhead domain can form a domain-swapped dimer. Disease-related mutations, sequence comparison, and biochemical analyses argue strongly that this domain swapping is a physiologically relevant function evolved in the P branch of FOX proteins.
- TBR1 (T-box brain protein 1) up-regulates the activity of [this protein] by binding.
  Evidence (PMID 25232744; Homo sapiens): We show that TBR1 homodimerizes, that it interacts with [this protein], a transcription factor implicated in speech/language disorders, and that this interaction is disrupted by pathogenic mutations affecting either protein.

Regulated entity: FOXP2
Identifier: O15409
Protein name: Forkhead box protein P2